Minovincinine (cpd08587) in ModelSEED biochemistry

formula C21H27N2O3, charge 1, mass 354.0; SMILES COC(=O)C1=C2Nc3ccccc3[C@@]23CC[NH+]2CCC[C@@](C(C)O)(C1)[C@H]23; InChIKey BKMGDPNQILJWLI-VFZBCNBRSA-O

KEGG C11783

Formed in:
- H2O + Tabersonine <=> Minovincinine (rxn04100)
Consumed in:
- Acetyl-CoA + Minovincinine <=> CoA + Echitovenine (rxn04101)